Relations of Homo sapiens CAMKK2 in Comparative Toxicogenomics Database, through Pathway Commons
This database curates links between chemicals and genes. Its gene-to-gene pairs are inferred by rule, often only because both genes are linked to the same chemical, so the cited papers may not show a direct effect.

CAMKK2 changes the state of AKT1 [PMID 28634229].
CAMKK2 is affected by 17beta-estradiol [PMID 23019147, 31614463]; 17beta-hydroxy-17-methylestra-4,9,11-trien-3-one [PMID 16751804]; 17beta-hydroxy-5alpha-androstan-3-one [PMID 22654108, 29581250]; 3-chloropropane-1,2-diol [PMID 33651226]; 4-phenylbutyric acid [PMID 33651226]; Arsenic [PMID 25304211]; FR900359 [PMID 37730182]; N(alpha)-methyl-L-tryptophan [PMID 31054353]; Vanadium [PMID 19000753]; acrylamide [PMID 32763439]; aflatoxin B1 [PMID 27153756]; benzo[a]pyrene [PMID 27901495]; bisphenol A [PMID 33391824]; cadmium atom [PMID 35301059]; cadmium dichloride [PMID 25596134]; caffeine [PMID 35688186]; chloroacetaldehyde [PMID 25596134]; cidofovir anhydrous [PMID 25596134]; cisplatin [PMID 25596134, 27594783]; clodronic acid [PMID 25596134]; cobalt dichloride [PMID 19320972]; colforsin daropate hydrochloride [PMID 16751804]; copper(II) sulfate [PMID 19549813]; coumarin [PMID 35688186]; dioxygen [PMID 25596134].
CAMKK2 is affected by doxorubicin [PMID 29803840]; ethyl methanesulfonate [PMID 23649840]; genistein [PMID 15378649]; ifosfamide [PMID 25596134]; isoflavones [PMID 17374662]; methyl methanesulfonate [PMID 23649840]; ozone [PMID 35430440]; testosterone [PMID 33359661]; valproic acid [PMID 29154799].